A drug

Properties:
- Formula: C4H4O4. Ca. H2O
- Exact mass: 173.9841
- Mol weight: 174.1654

Efficacy:
- Pharmaceutic aid (acidulant, bitter)

Name of this drug: Calcium succinate (USP)
KEGG drug D10914
Also called: Calcium succinate monohydrate

Cross-references:
- CAS: 159389-75-0
- PubChem: 342581771
